Pathway figure: Pathways for TP induced apoptosis of SCs
Paper: Triptolide induces Sertoli cell apoptosis in mice via ROS/JNK-dependent activation of the mitochondrial pathway and inhibition of Nrf2-mediated antioxidant response. Yu Wang, et al. Acta Pharmacol Sin. 2018 Feb;39(2):311-327. PMC5800476, Figure 8
Candidate Homo sapiens genes, from OCR of the figure and alias matching: PARP9, PARP11, PARP12, PARP8, PARP16, PARP10, BCL2, TIPARP, PARP15, PARP6, PARP4, TNKS, PARP14, TNKS2, NLRP1, PARP1, PARP3, PARP2

Caption: Overview of pathways for TP induced apoptosis of SCs.
